Hydroxyanthraquinones (cpd27265) in ModelSEED biochemistry

Synonyms: a hydroxyanthraquinone

MetaCyc Hydroxyanthraquinones

Consumed in:
- Hydroxyanthraquinones + UDP-GLUCOSE <=> UDP + A-GLUCOSYLOXYANTHRAQUINONE (rxn17545, EC 2.4.1.181)
- UDP-glucose + Hydroxyanthraquinones <=> UDP + A-GLUCOSYLOXYANTHRAQUINONE (rxn41529, EC 2.4.1.181)